# C2b-C3b:*-*:C1c+N2b-C1c+N3a; N2b-N3a:O1b-*:C2b-C3b
KEGG reaction class RC03480 (atom-type changes at the reaction centre, the different atoms and the matched atoms)

Substrate-product pairs:
* Isobutyronitrile / (Z)-2-Methylpropanal oxime
* (Z)-2-Methylbutanal oxime / 2-Methylbutanenitrile

Reactions:
* (Z)-2-Methylbutanal oxime <=> 2-Methylbutanenitrile + H2O (R11639)
* (Z)-2-Methylpropanal oxime <=> Isobutyronitrile + H2O (R11641)

Orthologs:
* (E)-2-methylbutanal oxime monooxygenase [EC:1.14.14.41] (K16265)
